Organism: Homo sapiens
Category: Drug Action

## Compounds and other labels in the diagram
Mecamylamine

Pathway: Mecamylamine Drug Metabolism Action Pathway (PW144770)